Organism: Mus musculus
Source: iPTMnet
Note: the organism is that of the substrates

Substrates (phosphorylation sites) (3):
- Atf2 (activating transcription factor 2): T51 (UniProt); T53 (UniProt); PMID 17242355
- Mapkapk5 (MAP kinase-activated protein kinase 5): T182 (UniProt); PMID 15538386
- Prkce (protein kinase C, epsilon): S350 (UniProt); PMID 18604201

Enzyme: MAPK11
